SynGO synapse annotation of Hspa8
GO-CAM causal activity model. Organism: Rattus norvegicus.
Rationale: Fig.2: "Detection of HSP70 and Hsp40 in the PSD fractions prepared from various parts of the rat brain" - "The distribution of HSP70 and Hsp40 in the PSD fraction was further examined in the fractions prepared from rat cerebral cortex, hippocampus and cerebellum. All PSD fractions examined contained p73 and Hsp40 but not p72 Fig. 2" Fig.7: " Localization of HSP70 immunoreactivity in the synaptic areas at an electron microscopic level" - "Postsynaptic structures in the cerebral cortex and cerebellum were stained (Fig. 7). All or portions of PSDs in postsynaptic spines were stained. PSDs were immunoreactive but rather weak compared with regions of subsynaptic web. Postsynaptic structures of both axo-somatic and axo-dendritic synapses were positive for HSP70. Presynaptic terminals were also stained but less frequently than the postsynaptic structure (Fig. 7a). Either one of pre- or post-synaptic structure but not both of them in a single synapse was stained for HSP70. More than half of the synapses examined showed postsynaptic staining alone." Note: Hsp70 is not enriched in the PSD and is most abundant in the postsynaptic 'subsynaptic web. I have annotated to the general term 'postsynapse (GO:0098794)' to reflec the diffuse staining in the postsynapse.. Experimental description: - "Subcellular fractions of the brain were obtained from Wistar rats 6 weeks old, unless otherwise stated " - "For immunohistochemical examination at the light microscopic level, brains from Wistar rats....For immunoelectron microscopy, tissues were fixed..."
Gene products: Hspa8

Annotated activities:
1. activity of Hspa8 [cell fractionation, electron microscopy, immunodetection assay, qualitative western immunoblotting: PMID 9878698]
   occurs in: postsynapse (part of glutamatergic synapse (part of cerebral cortex)) [PMID 9878698]

2. activity of Hspa8 [cell fractionation, electron microscopy, immunodetection assay, qualitative western immunoblotting: PMID 9878698]
   occurs in: postsynapse (part of glutamatergic synapse (part of cerebellum)) [PMID 9878698]